Type: synthetic organic

Targets:
1. fibroblast growth factor receptor 1 [FGFR1] (inhibitor, inhibition; pIC50 7.5; human; PMID 10602697)
2. kinase insert domain receptor [KDR] (inhibitor, inhibition; pIC50 7.7; human; PMID 10602697)
3. platelet derived growth factor receptor beta [PDGFRB] (inhibitor, inhibition; pIC50 6.3; human; PMID 10602697)

Ligand: SU5402